# Fabp4, fatty acid binding protein 4, adipocyte (Mus musculus)

Lipid-related gene in the LIPID MAPS Proteome Database (LMP000977). Gene ID 11770. UniProt P04117.

Synonyms: 422/aP2; ALBP/Ap2; Ap2; Lbpl
Alternate names: fatty acid-binding protein, adipocyte; P15; ALBP; AFABP; A-FABP; protein 422; P2 adipocyte protein; adipocyte protein aP2; myelin P2 protein homolog; 3T3-L1 lipid-binding protein; fatty acid-binding protein 4; adipocyte lipid-binding protein; adipocyte-type fatty acid-binding protein
Map Location: 3 A1 3 2.56 cM
Function: Lipid transport protein in adipocytes. Binds both long chain fatty acids and retinoic acid. Delivers long-chain fatty acids and retinoic acid to their cognate receptors in the nucleus. {ECO:0000269 PubMed:12077340, ECO:0000269 PubMed:16574478, ECO:0000269 PubMed:17516629}.
Similarity: Belongs to the calycin superfamily. Fatty-acid binding protein (FABP) family. {ECO:0000305}.
Subcellular Location: Cytoplasm. Nucleus. Note=Depending on the nature of the ligand, a conformation change exposes a nuclear localization motif and the protein is transported into the nucleus. Subject to constitutive nuclear export.
Subunit: Monomer (By similarity). Homodimer. Interacts with PPARG. {ECO:0000250, ECO:0000269 PubMed:12077340, ECO:0000269 PubMed:14594993, ECO:0000269 PubMed:16574478, ECO:0000269 PubMed:17761196, ECO:0000269 PubMed:7929228, ECO:0000269 PubMed:8161548}.
KEGG pathways: PPAR signaling pathway
Reactome pathways: Transcriptional Regulation of Adipocyte Differentiation in 3T3-L1 Pre-adipocytes
GO function: lipid binding (IEA); transporter activity (IEA)
GO process: brown fat cell differentiation (IDA); cellular response to lithium ion (IDA); cholesterol homeostasis (IMP); cytokine production (IMP); negative regulation of protein kinase activity (IMP); negative regulation of transcription, DNA-templated (IMP); positive regulation of inflammatory response (IMP); white fat cell differentiation (IDA)
GO component: cytoplasm (IEA); nucleoplasm (TAS)
Domains: Calycin; Calycin-like; Cytosolic fatty-acid binding; Lipocalin/cytosolic fatty-acid binding domain